MNXR203435: reaction in the MetaNetX namespace

Reaction: (9Z)-octadecenoyl-CoA + 20-methylheneicosan-1-ol = 1-O-20-methylheneicosyl (9Z)-octadecenoate + CoA
Mass and charge balanced.
Compounds:
- (9Z)-octadecenoyl-CoA (MNXM1364155; chebi:57387), C39H64N7O17P3S, charge -4, SMILES CCCCCCCC/C=C\CCCCCCCC(=O)SCCNC(=O)CCNC(=O)[C@H](O)C(C)(C)COP(=O)([O-])OP(=O)([O-])OC[C@H]1O[C@@H](N2C=NC3=C2N=CN=C3N)[C@H](O)[C@@H]1OP(=O)([O-])[O-]
- 20-methylheneicosan-1-ol (MNXM150661; chebi:84915), C22H46O, charge 0, SMILES CC(C)CCCCCCCCCCCCCCCCCCCO
- 1-O-20-methylheneicosyl (9Z)-octadecenoate (MNXM1411933; chebi:232012), C40H78O2, charge 0, SMILES CCCCCCCC/C=C\CCCCCCCC(=O)OCCCCCCCCCCCCCCCCCCCC(C)C
- CoA (MNXM727276; chebi:57287), C21H32N7O16P3S, charge -4, SMILES CC(C)(COP(=O)([O-])OP(=O)([O-])OC[C@H]1O[C@@H](N2C=NC3=C2N=CN=C3N)[C@H](O)[C@@H]1OP(=O)([O-])[O-])[C@@H](O)C(=O)NCCC(=O)NCCS

The same reaction in each source database:
- Rhea 81811: 20-methylheneicosan-1-ol + (9Z)-octadecenoyl-CoA = 1-O-20-methylheneicosyl (9Z)-octadecenoate + CoA
